Dinoprostone
Cavia, Comparative Toxicogenomics Database, MeSH D015232

Interactions in context:
- EDN1 results in increased secretion of Dinoprostone (PMID 7507780)
